Relations of Homo sapiens STRADA in Comparative Toxicogenomics Database, through Pathway Commons

STRADA is affected by (-)-epigallocatechin 3-gallate [PMID 22079256]; 2,3,7,8-tetrachlorodibenzodioxine [PMID 19684285, 33387578]; 2-methylcholine [PMID 21179406]; acrolein [PMID 32699268, 32845096]; afimoxifene [PMID 21233418]; alpha-pinene [PMID 32699268]; benzo[a]pyrene [PMID 27901495]; butanal [PMID 26079696]; cadmium atom [PMID 35301059]; cannabidiol [PMID 27714895]; cisplatin [PMID 27392435]; coumestrol [PMID 19167446]; estrogen [PMID 21233418]; ethyl methanesulfonate [PMID 23649840]; gold molecular entity [PMID 34973136]; methotrexate [PMID 24449571]; methyl methanesulfonate [PMID 23649840]; ozone [PMID 32699268, 32845096]; potassium chromate [PMID 22079256]; sunitinib [PMID 31533062]; valproic acid [PMID 23179753, 25979313, 29154799]; volatile organic compound [PMID 32699268].